Curated chemical-gene interactions, Comparative Toxicogenomics Database
Organism: Bos taurus

The compound results in increased expression of protein:
- HIF1A (PMID 21558026)

Compound: Deferiprone (MeSH D000077543)
